# SMAD5/SMAD4
Type: complex
Organism: Homo sapiens
Identifier: SIGNOR-C205
Members: SMAD4, SMAD5

Curated causal relations that act on it:
- BMPR1A (Bone morphogenetic protein receptor type-1A) up-regulates the activity of SMAD5/SMAD4 (complex) by phosphorylation.
  Evidence (PMID 19620713; Mus musculus): The expression of CA-BMPr1A and CA-BMPr1B mRNA was confirmed by RT-PCR using appropriate primers to distinguish expression of the constitutively active receptors from endogenous BMP receptors; specific antibodies for these receptors were not available. However, the functional effects of their expression, i.e., phosphorylation of Smad1/5/8 and p38 MAPK, verify overexpression of the constitutively active receptors (Fig. 3B). Thus, their overexpression provoked a substantial rise in the phosphorylation of Smad1/5/8 and p38 MAPK, known downstream phosphorylated intermediates in the BMP signaling pathway (Fig. 3B) (16, 17).
  Evidence (PMID 9442019; Homo sapiens): In this study, we isolated human Smad5 and found that Smad5 was involved in BMP-2 signaling cascades, which mediate the bone-inducing effects of BMP-2. Smad5 was directly serine-phosphorylated by BMPIR through a physical interaction. The activated Smad5 subsequently formed a complex with DPC4, and this complex was then translocated to the nucleus.
- SMAD4 (SMAD family member 4) is a component of SMAD5/SMAD4 (complex).
  Evidence (PMID 20957627; Homo sapiens): Whereas alk5 signalling is mediated by phosphorylation of smad2 and smad3 proteins, alk1 signalling is mediated by smad1, smad5, and smad8. Activated smads form a complex with the common smad (co-smad; smad4 in mammals) and shuttle into the nucleus.
- SMAD5 (SMAD family member 5) is a component of SMAD5/SMAD4 (complex).
  Evidence (PMID 9442019; Homo sapiens, C2C12 cell, HEK-293-EBNA cell, L-6 myoblast cell): These data suggest that activation of Smad5 and subsequent Smad5-DPC4 complex formation are key steps in the BMP signaling pathway, which mediates BMP-2-induced osteoblastic differentiation of the C2C12 mesenchymal cells.
  Evidence (PMID 20957627; Homo sapiens): Whereas alk5 signalling is mediated by phosphorylation of smad2 and smad3 proteins, alk1 signalling is mediated by smad1, smad5, and smad8. Activated smads form a complex with the common smad (co-smad; smad4 in mammals) and shuttle into the nucleus.